Regulon: cysL regulon
Species: Bacillus subtilis 168
Database: SubtiWiki
Description: transcriptional regulator (LysR family)
Regulator gene: regulator of sulfur assimilation CysL, activates cysJI expression
Function: regulation of cysteine biosynthesis
Locus: BSU_37650

Activated targets (2):
Operon cysI-cysJ
  - cysI (BSU_33430), sulfite reductase (NADPH2)
  - cysJ (BSU_33440), sulfite reductase (NADPH2)

Repressed targets (1):
- cysL (BSU_37650), transcriptional regulator (LysR family): auto-repression
